Compound: 1-Methyl-4-phenylpiperidine-4-carbonitrile
KEGG compound C22687
Also called: 4-Cyano-1-methyl-4-phenylpiperidine; Pethidine intermediate A

[Properties]
* Formula: C13H16N2
* Exact mass: 200.1313
* Mol weight: 200.28

[Classification]
* Narcotics and psychotropics in Japan [br08308.html] > Narcotics by Control Act Article 2 Table 1 (76 substances)

[Cross-references]
* CAS: 3627-62-1
* PubChem: 497620042
